# Rod cGMP-specific 3',5'-cyclic phosphodiesterase subunit alpha (gene PDE6A, UniProt P16499, HMDBP00624, locus 5q31.2-q34); also called GMP-PDE alpha, PDE V-B1

Organism: Homo sapiens
Type: enzyme
EC: 3.1.4.35
Location: Cell membrane; Lipid-anchor; Cytoplasmic side (Potential)
General function: Involved in catalytic activity
Specific function: This protein participates in processes of transmission and amplification of the visual signal.
Domains: PDEase_I (PF00233), GAF (PF01590)

## Reactions
Guanosine 3',5'-cyclic phosphate + Water = Guanosine monophosphate (experimental data)
Cyclic GMP + Water = Guanosine monophosphate (experimental data; R01234)

## Pathways
Phototransduction (map04744); Purine metabolism (map00230)

## Associated metabolites
Cyclic GMP; Guanosine monophosphate; Water

## Gene Ontology
Biological process: retina development in camera-type eye; visual perception; signal transduction; blood coagulation; cytosolic calcium ion homeostasis; GMP metabolic process
Cellular component: cytosol; plasma membrane
Function: hydrolase activity, acting on ester bonds; catalytic activity; hydrolase activity; phosphoric ester hydrolase activity; phosphoric diester hydrolase activity; cyclic-nucleotide phosphodiesterase activity; 3',5'-cyclic-nucleotide phosphodiesterase activity
Molecular function: metal ion binding; 3',5'-cyclic-GMP phosphodiesterase activity
Process: biological regulation; regulation of biological process; regulation of cellular process; signal transduction

## References
PMID 15489334, PMID 2155175, PMID 7493036, PMID 10393062